Organism: Escherichia coli K-12 MG1655
Location: Cell inner membrane; Multi-pass membrane protein
General function: Involved in phosphoenolpyruvate-dependent sugar phosphotransferase system
Specific function: The phosphoenolpyruvate-dependent sugar phosphotransferase system (PTS), a major carbohydrate active -transport system, catalyzes the phosphorylation of incoming sugar substrates concomitant with their translocation across the cell membrane. This system is involved in N-acetylgalactosamine transport

Reactions
D-Galactosamine + Protein N(pi)-phospho-L-histidine <=> D-Galactosamine 6-phosphate + Protein histidine

Metabolites
D-Galactosamine; D-Galactosamine 6-phosphate; N-Acetyl-b-D-galactosamine

Gene Ontology
Component: cell part; integral to membrane; intrinsic to membrane; membrane part
Process: carbohydrate transport; establishment of localization; phosphoenolpyruvate-dependent sugar phosphotransferase system; transport

References
PMID 9278503, PMID 10931310, PMID 15919996, PMID 16738553, PMID 8932697

Protein: N-acetylgalactosamine permease IID component (agaD, b3140, UniProt P42911); also called EIID-Aga, PTS system N-acetylgalactosamine-specific EIID component